benazepril
Canis lupus familiaris, Comparative Toxicogenomics Database, MeSH C044946

Benazepril results in decreased expression of mRNA:
- DES (PMID 20137276)
